Organism: not recorded

Reactions catalysed
FAD + Water => Adenosine monophosphate + Flavin Mononucleotide
Nicotinic acid adenine dinucleotide + Water => Adenosine monophosphate + nicotinate β-D-ribonucleotide
NAD + Water => Adenosine monophosphate + Nicotinamide ribotide

Enzyme or complex: Nucleotide diphosphatase (Ectonucleotide pyrophosphatase/phosphodiesterase 1, enpp1, UniProt F6NNN9)